Eloc (MGI:MGI:1915173)
Organism: Mus musculus
Type: Gene Ontology causal activity model

Annotated activities:
- Eloc has protein binding; input Vhl [physical interaction: PMID 15601820]
- Eloc has protein binding; input Socs3 [physical interaction: PMID 15601820]